enabled by SNR37 Scer
Organism: Saccharomyces cerevisiae S288C
Type: Gene Ontology causal activity model
Gene products: SNR37

Activities:
1. rRNA pseudouridylation guide activity, enabled by SNR37 [mutant phenotype: PMID 35385737]
   occurs in: nucleolus [PMID 35385737]
   part of: ribosome biogenesis [PMID 35385737]